Hoxd4 (MGI:MGI:96208)
GO-CAM causal activity model. Organism: Mus musculus.

Annotated activities:
- Hoxd4 acts causally upstream of or within embryonic skeletal system morphogenesis [PMID 7628700]
- Hoxd4 acts causally upstream of or within anterior/posterior pattern specification (occurs in cervical vertebra) [PMID 7628700]
- Hoxd4 acts causally upstream of or within stem cell differentiation [PMID 19796622]